ATPase, Na+/K+ transporting, beta 1 polypeptide (gene ATP1B1, UniProt Q3ZCH8, BMDBP02268)

Organism: Bos taurus
Type: enzyme
General function: Involved in protein binding

Associated metabolites
Potassium; Sodium